DENR (density-regulated protein)
Signalling relations curated in SPIKE. Organism: Homo sapiens.

- Interacts with: MARCHF5 (IP) [PMID 16874301]; UBC (IP) [PMID 16874301]; MCTS1 (IP) [PMID 16169070]